nitroquinoline-N-oxide reductase
Rhea reaction RHEA:22480

Enzyme classification: EC 1.7.1.9, nitroquinoline-N-oxide reductase
Equation: 4-(hydroxyamino)quinoline N-oxide + 2 NAD(+) + H2O = 4-nitroquinoline N-oxide + 2 NADH + 2 H(+)
Left side:
- 4-(hydroxyamino)quinoline N-oxide: CHEBI:28469; formula C9H8N2O2, charge 0; SMILES [O-][n+]1ccc(NO)c2ccccc21
- H2O [water]: CHEBI:15377; formula H2O, charge 0; SMILES O
- 2 x NAD(+) [NAD(1−)]: CHEBI:57540; formula C21H26N7O14P2, charge -1; SMILES NC(=O)c1ccc[n+]([C@@H]2O[C@H](COP(=O)([O-])OP(=O)([O-])OC[C@H]3O[C@@H](n4cnc5c(N)ncnc54)[C@H](O)[C@@H]3O)[C@@H](O)[C@H]2O)c1
Right side:
- 4-nitroquinoline N-oxide: CHEBI:16907; formula C9H6N2O3, charge 0; SMILES O=[N+]([O-])c1cc[n+]([O-])c2ccccc12
- 2 x NADH [NADH(2−)]: CHEBI:57945; formula C21H27N7O14P2, charge -2; SMILES NC(=O)C1=CN([C@@H]2O[C@H](COP(=O)([O-])OP(=O)([O-])OC[C@H]3O[C@@H](n4cnc5c(N)ncnc54)[C@H](O)[C@@H]3O)[C@@H](O)[C@H]2O)C=CC1
- 2 x H(+) [hydron]: CHEBI:15378; formula H, charge 1; SMILES [H+]
Reaction SMILES (left to right): [O-][N+]1=CC=C(NO)C2=C1C=CC=C2.NC(=O)C1=CC=C[N+]([C@@H]2O[C@H](COP(=O)([O-])OP(=O)([O-])OC[C@H]3O[C@@H](N4C=NC5=C4N=CN=C5N)[C@H](O)[C@@H]3O)[C@@H](O)[C@H]2O)=C1.NC(=O)C1=CC=C[N+]([C@@H]2O[C@H](COP(=O)([O-])OP(=O)([O-])OC[C@H]3O[C@@H](N4C=NC5=C4N=CN=C5N)[C@H](O)[C@@H]3O)[C@@H](O)[C@H]2O)=C1.[H]O[H]>>O=[N+]([O-])C1=CC=[N+]([O-])C2=C1C=CC=C2.NC(=O)C1=CN([C@@H]2O[C@H](COP(=O)([O-])OP(=O)([O-])OC[C@H]3O[C@@H](N4C=NC5=C4N=CN=C5N)[C@H](O)[C@@H]3O)[C@@H](O)[C@H]2O)C=CC1.NC(=O)C1=CN([C@@H]2O[C@H](COP(=O)([O-])OP(=O)([O-])OC[C@H]3O[C@@H](N4C=NC5=C4N=CN=C5N)[C@H](O)[C@@H]3O)[C@@H](O)[C@H]2O)C=CC1.[H+].[H+]
Status: approved, chemically balanced.
Gene Ontology function: GO:0050465 nitroquinoline-N-oxide reductase [NAD(P)H] activity
Cross-references: MetaCyc 1.7.1.9-RXN; KEGG R04228

Enzymes curated in Swiss-Prot (1 proteins, 1 organisms):
- Saccharomyces cerevisiae (strain ATCC 204508 / S288c) (Baker's yeast): FRM2, nitroreductase FRM2 (P37261; physiological direction right-to-left; experimental; PMID:22687599, PMID:25864423)

Literature: PMID:1370076
